MNXR100395: GP1c alpha (cho) exchange

Reaction: a ganglioside GP1calpha (d18:1(4E)) [side 1] = a ganglioside GP1calpha (d18:1(4E)) [side 2]
Mass and charge balanced. Transport between compartments.
Compounds:
- a ganglioside GP1calpha (d18:1(4E)) (MNXM162653; chebi:87802), C100H159N7O63*, charge -5, SMILES [*]C(=O)N[C@@H](CO[C@@H]1O[C@H](CO)[C@@H](O[C@@H]2O[C@H](CO)[C@H](O[C@@H]3O[C@H](CO[C@]4(C(=O)[O-])C[C@H](O)[C@@H](NC(C)=O)[C@H]([C@H](O)[C@H](O)CO)O4)[C@H](O)[C@H](O[C@@H]4O[C@H](CO)[C@H](O)[C@H](O[C@]5(C(=O)[O-])C[C@H](O)[C@@H](NC(C)=O)[C@H]([C@H](O)[C@H](O)CO)O5)[C@H]4O)[C@H]3NC(C)=O)[C@H](O[C@]3(C(=O)[O-])C[C@H](O)[C@@H](NC(C)=O)[C@H]([C@H](O)[C@@H](CO)O[C@]4(C(=O)[O-])C[C@H](O)[C@@H](NC(C)=O)[C@H]([C@H](O)[C@@H](CO)O[C@]5(C(=O)[O-])C[C@H](O)[C@@H](NC(C)=O)[C@H]([C@H](O)[C@H](O)CO)O5)O4)O3)[C@H]2O)[C@H](O)[C@H]1O)[C@H](O)/C=C/CCCCCCCCCCCCC

The same reaction in each source database:
- BiGG EX_gp1calpha_cho_e (GP1c alpha (cho) exchange): GP1c alpha [model boundary] = GP1c alpha [extracellular]
- BiGG GP1CALPHAte_cho (Gp1calpha hs transport): GP1c alpha [extracellular] = GP1c alpha [cytosol]
- BiGG GP1CALPHAtg_cho (Gp1calpha hs intracellular transport): GP1c alpha [Golgi] = GP1c alpha [cytosol]
